Coq7 (MGI:MGI:107207)
GO-CAM causal activity model. Organism: Mus musculus.

Annotated activities:
- Coq7 acts causally upstream of or within in utero embryonic development [mutant phenotype: PMID 11716496]
- Coq7 acts causally upstream of or within neural tube formation [mutant phenotype: PMID 11716496]
- Coq7 acts causally upstream of or within mitochondrion organization [mutant phenotype: PMID 11716496]
- Coq7 acts causally upstream of or within not ubiquinone biosynthetic process [mutant phenotype: PMID 19478076]
- Coq7 acts causally upstream of or within determination of adult lifespan [mutant phenotype: PMID 19478076]
- Coq7 acts causally upstream of or within ubiquinone biosynthetic process [mutant phenotype: PMID 11585841]
- Coq7 acts causally upstream of or within mitochondrial ATP synthesis coupled electron transport [mutant phenotype: PMID 18635541]
- Coq7 acts causally upstream of or within response to oxidative stress [genetic interaction: PMID 19478076]
- Coq7 acts causally upstream of or within cellular response to oxidative stress [mutant phenotype: PMID 18635541]
- Coq7 acts causally upstream of or within respiratory electron transport chain [mutant phenotype: PMID 19478076]
- Coq7 acts causally upstream of or within neurogenesis [mutant phenotype: PMID 11716496]
Other statements:
- Coq7 (located in mitochondrion (part of brain)) [high throughput direct assay: PMID 14651853]
- Coq7 (located in mitochondrion (part of liver)) [high throughput direct assay: PMID 14651853]
- Coq7 (located in mitochondrion (part of metanephros)) [high throughput direct assay: PMID 14651853]
- Coq7 (located in mitochondrion) [high throughput direct assay: PMID 18614015]